Kinetic measurements of one enzymatic reaction
Bos taurus: butyryl-CoA dehydrogenase (EC 1.3.8.1). Source: Separation, Properties, and regulation of Acyl Coenzyme A dehydrogenase from Bovine Heart and Liver (PMID 7059177).
  forward direction; tissue heart; pH 7.6, 25 °C; Km(Hexanoyl-CoA) 1.2e-05 M
Bos taurus: butyryl-CoA dehydrogenase (EC 1.3.8.1), ACADS (Q3ZBF6). Source: Purification and Properties of Acyl Coenzyme A Dehydrogenases from Bovine Liver. Formation of 2-trans,4-cis-decadienoyl Coenzyme A (PMID 6546382).
  forward direction; tissue liver; pH 8, 30 °C; Vmax 0.000155 katal g^-1, concentration(Hexanoyl-CoA) 1e-06 to 0.0001 M, Km(Hexanoyl-CoA) 2e-05 M
Bos taurus: medium-chain-acyl-CoA dehydrogenase (EC 1.3.8.7), ACADM (Q3SZB4). Source: Purification and Properties of Acyl Coenzyme A Dehydrogenases from Bovine Liver. Formation of 2-trans,4-cis-decadienoyl Coenzyme A (PMID 6546382).
  forward direction; tissue liver; pH 8, 30 °C; Km(Hexanoyl-CoA) 5.5e-06 M, concentration(Hexanoyl-CoA) 1e-06 to 0.0001 M, Vmax 2.5e-05 katal g^-1
Bos taurus: medium-chain-acyl-CoA dehydrogenase (EC 1.3.8.7), ACADM (Q3SZB4). Source: Separation, Properties, and regulation of Acyl Coenzyme A dehydrogenase from Bovine Heart and Liver (PMID 7059177).
  forward direction; tissue heart; pH 7.6, 25 °C; Km(Hexanoyl-CoA) 3.5e-06 M, concentration(Hexanoyl-CoA) 2e-05 M
Bos taurus: long-chain-acyl-CoA dehydrogenase (EC 1.3.8.8). Source: Purification and Properties of Acyl Coenzyme A Dehydrogenases from Bovine Liver. Formation of 2-trans,4-cis-decadienoyl Coenzyme A (PMID 6546382).
  forward direction; tissue liver; pH 8, 30 °C; Km(Hexanoyl-CoA) 0.00055 M, concentration(Hexanoyl-CoA) 0.0001 to 0.01 M, Vmax 0.0001583 katal g^-1
Bos taurus: long-chain-acyl-CoA dehydrogenase (EC 1.3.8.8), ACADM (Q3SZB4). Source: Separation, Properties, and regulation of Acyl Coenzyme A dehydrogenase from Bovine Heart and Liver (PMID 7059177).
  forward direction; tissue heart; pH 7.6, 25 °C; concentration(Hexanoyl-CoA) 2e-05 M, Km(Hexanoyl-CoA) 8e-05 M
Homo sapiens: glutaryl-CoA dehydrogenase (EC 1.3.8.6), GCDH (Q92947). Source: The Function of Arg-94 in the Oxidation and Decarboxylation of Glutaryl-CoA by Human Glutaryl-CoA Dehydrogenase (PMID 11024031).
  forward direction; rate law Michaelis-Menten; recombinant; pH 7.6, 25 °C; kcat/Km(Hexanoyl-CoA) 5e+05 M^-1 s^-1, Km(Hexanoyl-CoA) 3.68e-05 ± 6e-06 M, concentration(Acceptor) 0.0002 M, kcat 18.5 ± 1.2 s^-1, concentration(Hexanoyl-CoA) 0 to 2.5e-05 M
  forward direction
Homo sapiens: medium-chain-acyl-CoA dehydrogenase (EC 1.3.8.7), GCDH (Q92947). Source: Alternate substrates of human glutaryl-CoA dehydrogenase: structure and reactivity of substrates, and identification of a novel 2-enoyl-CoA product (PMID 11802727).
  forward direction; rate law Michaelis-Menten; recombinant; pH 8, 25 °C; concentration(Acceptor) 0.0002 M, kcat 10 ± 0.7 s^-1, Km(Hexanoyl-CoA) 8.51e-05 ± 1.46e-05 M, concentration(Hexanoyl-CoA) 0 to 3e-05 M, kcat/Km(Hexanoyl-CoA) 1.2e+05 M^-1 s^-1

Reaction: Hexanoyl-CoA + Acceptor <-> trans-Hex-2-enoyl-CoA + Reduced acceptor (SABIO-RK)